Curated chemical-gene interactions, Comparative Toxicogenomics Database
Organism: Homo sapiens

The compound analog results in increased expression of mRNA:
- AKT1, EGFR, JUN, MAPK1, PIK3CA, SRC, TP53 (PMID 38230788)

The compound analog results in increased expression of protein:
- IL1B, IL6, CXCL8, TNF (PMID 38230788)

The compound metabolite results in increased phosphorylation of protein:
- MAPK1, MAPK3 (PMID 11414687)

The compound metabolite results in increased expression of mRNA:
- MMP1, TIMP1 (PMID 11414687)

The compound analog results in decreased expression of mRNA:
- ESR1 (PMID 38230788)

The compound binds to protein:
- LDLR (PMID 10395027)

The compound metabolite results in increased expression of:
- MIR125A (PMID 35993694)

The compound metabolite results in increased expression of protein:
- MMP1 (PMID 11414687)

Interactions in context:
- [Pesticides results in decreased expression of ACHE protein] which results in increased abundance of the compound (PMID 23688862)
- baicalein inhibits the reaction [the compound analog results in increased expression of AKT1 mRNA] (PMID 38230788)
- ANGPTL4 protein polymorphism results in decreased abundance of the compound (PMID 28842503)
- baicalein inhibits the reaction [the compound analog results in increased expression of EGFR mRNA] (PMID 38230788)
- baicalein inhibits the reaction [the compound analog results in decreased expression of ESR1 mRNA] (PMID 38230788)
- HMGCR polymorphism affects the abundance of the compound (PMID 18332269)
- baicalein inhibits the reaction [the compound analog results in increased expression of IL1B protein] (PMID 38230788)
- baicalein inhibits the reaction [the compound analog results in increased expression of IL6 protein] (PMID 38230788)
- baicalein inhibits the reaction [the compound analog results in increased expression of IL8 protein] (PMID 38230788)
- baicalein inhibits the reaction [the compound analog results in increased expression of JUN mRNA] (PMID 38230788)
- Acetaminophen promotes the reaction [the compound binds to LDLR protein] (PMID 10395027)
- Acetaminophen promotes the reaction [[the compound binds to LDLR protein] which results in increased degradation of the compound] (PMID 10395027)
- Aspirin promotes the reaction [the compound binds to LDLR protein] (PMID 10395027)
- Aspirin promotes the reaction [[the compound binds to LDLR protein] which results in increased degradation of the compound] (PMID 10395027)
- [the compound binds to LDLR protein] which results in increased degradation of the compound (PMID 10395027)
- Cyclosporine inhibits the reaction [[the compound binds to LDLR protein] which results in increased degradation of the compound] (PMID 10395027)
- Flufenamic Acid inhibits the reaction [Cyclosporine inhibits the reaction [[the compound binds to LDLR protein] which results in increased degradation of the compound]] (PMID 10395027)
- Flufenamic Acid promotes the reaction [the compound binds to LDLR protein] (PMID 10395027)
- Flufenamic Acid promotes the reaction [[the compound binds to LDLR protein] which results in increased degradation of the compound] (PMID 10395027)
- Fluvastatin promotes the reaction [the compound binds to LDLR protein] (PMID 10395027)
- Fluvastatin promotes the reaction [Indomethacin promotes the reaction [the compound binds to LDLR protein]] (PMID 10395027)
- Ibuprofen promotes the reaction [the compound binds to LDLR protein] (PMID 10395027)
- Ibuprofen promotes the reaction [[the compound binds to LDLR protein] which results in increased degradation of the compound] (PMID 10395027)
- Indomethacin promotes the reaction [the compound binds to LDLR protein] (PMID 10395027)
- Indomethacin promotes the reaction [[the compound binds to LDLR protein] which results in increased degradation of the compound] (PMID 10395027)
- LEPR polymorphism affects the abundance of the compound (PMID 14625131)
- baicalein inhibits the reaction [the compound analog results in increased expression of MAPK1 mRNA] (PMID 38230788)
- MAPK1 protein promotes the reaction [the compound metabolite results in increased expression of MMP1 mRNA] (PMID 11414687)
- Quercetin inhibits the reaction [the compound metabolite results in increased phosphorylation of MAPK1 protein] (PMID 11414687)
- MAPK3 protein promotes the reaction [the compound metabolite results in increased expression of MMP1 mRNA] (PMID 11414687)
- Quercetin inhibits the reaction [the compound metabolite results in increased phosphorylation of MAPK3 protein] (PMID 11414687)
- 2-(2-amino-3-methoxyphenyl)-4H-1-benzopyran-4-one inhibits the reaction [the compound metabolite results in increased expression of MMP1 mRNA] (PMID 11414687)
- Quercetin inhibits the reaction [the compound metabolite results in increased expression of MMP1 mRNA] (PMID 11414687)
- Quercetin inhibits the reaction [the compound metabolite results in increased expression of MMP1 protein] (PMID 11414687)
- the compound affects the reaction [Adiponectin inhibits the reaction [Arachidonic Acid results in increased cleavage of NOX1 protein]] (PMID 20832062)
- baicalein inhibits the reaction [the compound analog results in increased expression of PIK3CA mRNA] (PMID 38230788)
- PON1 gene polymorphism affects the abundance of the compound (PMID 10952224)
- PON1 protein results in decreased oxidation of the compound (PMID 21629682)
- PON1 protein results in increased hydrolysis of the compound metabolite (PMID 21629682)
- PON2 gene mutant form affects the abundance of the compound (PMID 14996478)
- PON2 gene polymorphism affects the abundance of the compound (PMID 9842991)
- baicalein inhibits the reaction [the compound analog results in increased expression of SRC mRNA] (PMID 38230788)
- Quercetin promotes the reaction [the compound results in increased expression of TIMP1 mRNA] (PMID 11414687)
- baicalein inhibits the reaction [the compound analog results in increased expression of TNF protein] (PMID 38230788)
- baicalein inhibits the reaction [the compound analog results in increased expression of TP53 mRNA] (PMID 38230788)

Effects on cell and tissue processes:
- the compound metabolite results in increased apoptotic process, in Human Umbilical Vein Endothelial Cells (PMID 35993694)
- MIR125A promotes the reaction [the compound metabolite results in increased apoptotic process], in Human Umbilical Vein Endothelial Cells (PMID 35993694)
- [perfluoroheptanesulfonic acid affects cholesterol homeostasis] which results in increased abundance of the compound, in Serum (PMID 36174755)
- [perfluorohexanesulfonic acid affects cholesterol homeostasis] which results in increased abundance of the compound, in Serum (PMID 36174755)
- [[perfluorohexanesulfonic acid affects regulation of cholesterol biosynthetic process] which affects cholesterol homeostasis] which results in increased abundance of the compound, in Serum (PMID 32169067)
- [perfluorooctane sulfonic acid affects cholesterol homeostasis] which results in increased abundance of the compound, in Serum (PMID 36174755)
- [perfluorooctanoic acid affects cholesterol homeostasis] which results in increased abundance of the compound, in Serum (PMID 36174755)
- [Sitosterols affects cholesterol homeostasis] which results in decreased abundance of the compound, in Serum (PMID 25614126)
- [2-((6-chloro-1,1,2,2,3,3,4,4,5,5,6,6-dodecafluorohexyl)oxy)-1,1,2,2-tetrafluoroethanesulfonic acid affects cholesterol metabolic process] which affects the abundance of the compound, in Serum (PMID 33993001)
- [argan oil affects cholesterol metabolic process] which affects the abundance of the compound, in Plasma (PMID 29130532)
- [gypenoside affects cholesterol metabolic process] which results in decreased abundance of the compound, in Liver, Cell Line, Tumor (PMID 37604220)
- [[Industrial Waste results in increased abundance of Lead] which affects cholesterol metabolic process] which results in increased abundance of the compound, in Blood (PMID 39461408)
- [perfluoro-n-nonanoic acid affects cholesterol metabolic process] which affects the abundance of the compound, in Serum (PMID 33993001)
- [perfluorooctane sulfonic acid affects cholesterol metabolic process] which affects the abundance of the compound, in Serum (PMID 33993001)
- [perfluoroundecanoic acid affects cholesterol metabolic process] which affects the abundance of the compound, in Serum (PMID 33993001)
- [Phenylpropanolamine results in increased cholesterol transport involved in cholesterol storage] which results in increased uptake of the compound, in Neural Stem Cells, Cell Line, Tumor (PMID 27756839)
- 2-chloro-5-nitrobenzanilide inhibits the reaction [[triphenyl phosphate affects lipid metabolic process] which results in increased secretion of the compound], in Placenta, Trophoblasts, Cell Line, Tumor, Extracellular Fluid (PMID 38450882)
- CD36 protein affects the reaction [[triphenyl phosphate affects lipid metabolic process] which results in increased secretion of the compound], in Placenta, Trophoblasts, Cell Line, Tumor, Extracellular Fluid (PMID 38450882)
- [triphenyl phosphate affects lipid metabolic process] which results in increased secretion of the compound, in Placenta, Trophoblasts, Cell Line, Tumor, Extracellular Fluid (PMID 38450882)
- [glabridin co-treated with PON1 protein] inhibits the reaction [[Copper Sulfate results in increased lipoprotein oxidation] which results in increased abundance of the compound analog], in Serum (PMID 10232833)
- PON1 protein inhibits the reaction [[Copper Sulfate results in increased lipoprotein oxidation] which results in increased abundance of the compound analog], in Serum (PMID 10232833)
- [perfluorodecanoic acid affects regulation of cholesterol biosynthetic process] which results in increased abundance of the compound, in Plasma (PMID 29156323)
- [perfluorooctane sulfonic acid affects regulation of cholesterol biosynthetic process] which results in increased abundance of the compound, in Plasma (PMID 29156323)
- [perfluorooctanoic acid affects regulation of cholesterol biosynthetic process] which results in increased abundance of the compound, in Plasma (PMID 29156323)
- [[Air Pollutants results in increased abundance of Nitrogen Dioxide] which affects regulation of cholesterol metabolic process] which affects the abundance of the compound, in Serum (PMID 31622905)

Compound: Cholesterol, LDL (MeSH D008078)
